MNXR116705: reaction in the MetaNetX namespace

Reaction: 3 S-adenosyl-L-homocysteine + 6 NADP(+) + CoA + AMP + yersiniabactin + 8 H2O = malonyl-CoA + 3 S-adenosyl-L-methionine + 3 H(+) + 3 L-cysteine + 6 NADPH + 2-hydroxybenzoyl-5'-AMP
Mass and charge balanced.
Compounds:
- S-adenosyl-L-homocysteine (MNXM1102167; chebi:57856), C14H20N6O5S, charge 0, SMILES NC1=NC=NC2=C1N=CN2[C@@H]1O[C@H](CSCC[C@H]([NH3+])C(=O)[O-])[C@@H](O)[C@H]1O
- NADP(+) (MNXM5; chebi:58349), C21H25N7O17P3, charge -3, SMILES NC(=O)C1=CC=C[N+]([C@@H]2O[C@H](COP(=O)([O-])OP(=O)([O-])OC[C@H]3O[C@@H](N4C=NC5=C4N=CN=C5N)[C@H](OP(=O)([O-])[O-])[C@@H]3O)[C@@H](O)[C@H]2O)=C1
- CoA (MNXM727276; chebi:57287), C21H32N7O16P3S, charge -4, SMILES CC(C)(COP(=O)([O-])OP(=O)([O-])OC[C@H]1O[C@@H](N2C=NC3=C2N=CN=C3N)[C@H](O)[C@@H]1OP(=O)([O-])[O-])[C@@H](O)C(=O)NCCC(=O)NCCS
- AMP (MNXM728294; chebi:456215), C10H12N5O7P, charge -2, SMILES NC1=NC=NC2=C1N=CN2[C@@H]1O[C@H](COP(=O)([O-])[O-])[C@@H](O)[C@H]1O
- yersiniabactin (MNXM732725; metacycM:CPD-9991), C22H29N3O3S3, charge 0, SMILES CC(C1CSC(C2CSC(C3=CC=CC=C3O)=N2)[NH2+]1)C(C)(C)C1=NC(C)(C(=O)[O-])CS1
- H2O (WATER; mnx:WATER), H2O, charge 0, SMILES [H]O[H]
- malonyl-CoA (MNXM1106093; chebi:57384), C24H33N7O19P3S, charge -5, SMILES CC(C)(COP(=O)([O-])OP(=O)([O-])OC[C@H]1O[C@@H](N2C=NC3=C2N=CN=C3N)[C@H](O)[C@@H]1OP(=O)([O-])[O-])[C@@H](O)C(=O)NCCC(=O)NCCSC(=O)CC(=O)[O-]
- S-adenosyl-L-methionine (MNXM1363767; chebi:59789), C15H23N6O5S, charge 1, SMILES C[S+](CC[C@H]([NH3+])C(=O)[O-])C[C@H]1O[C@@H](N2C=NC3=C2N=CN=C3N)[C@H](O)[C@@H]1O
- H(+) (MNXM1; mnx:PROTON), H, charge 1, SMILES [H+]
- L-cysteine (MNXM738068; chebi:35235), C3H7NO2S, charge 0, SMILES [NH3+][C@@H](CS)C(=O)[O-]
- NADPH (MNXM738702; chebi:57783), C21H26N7O17P3, charge -4, SMILES NC(=O)C1=CN([C@@H]2O[C@H](COP(=O)([O-])OP(=O)([O-])OC[C@H]3O[C@@H](N4C=NC5=C4N=CN=C5N)[C@H](OP(=O)([O-])[O-])[C@@H]3O)[C@@H](O)[C@H]2O)C=CC1
- 2-hydroxybenzoyl-5'-AMP (MNXM7760; chebi:86458), C17H17N5O9P, charge -1, SMILES NC1=NC=NC2=C1N=CN2[C@@H]1O[C@H](COP(=O)([O-])OC(=O)C2=C(O)C=CC=C2)[C@@H](O)[C@H]1O
EC numbers: 2.3.1

The same reaction in each source database:
- MetaCyc RXN-11105: 3 S-adenosyl-L-methionine + (salicyl)adenylate + 3 L-cysteine + malonyl-CoA + 6 NADPH + 3 H+ => yersiniabactin + coenzyme A + 3 S-adenosyl-L-homocysteine + 6 NADP+ + 8 H2O + AMP
